Target: PPFIA1
Organism: Homo sapiens
Identifier: Q13136
Protein name: Liprin-alpha-1

Regulation collected from pathway and interaction resources:
- ATM (Serine-protein kinase ATM) acts on PPFIA1 [SPIKE; PMID 17525332]
- CDK5 (Cyclin-dependent kinase 5) acts on PPFIA1 [PhosphoSite, REACH; PMID 28760951]
- FOXP3 (Forkhead box protein P3) regulates transcription of PPFIA1 [HTRIdb; PMID 20554955]
- Phosphorylation at Thr701 by CDK5 [PhosphoSite, REACH; PMID 28760951]
- Binding partners, no direction known: AGTPBP1 [HPRD, SPIKE; PMID 16713569]; DTNB [HINT, IntAct; PMID 33961781, 25416956, 29892012, 31515488]; ERC1 [HPRD, SPIKE; PMID 12923177, 16713569]; ERC2 [HPRD, Lit-BM-17; PMID 12923177]; GIT1 [Adhesome, HINT, HPRD, Lit-BM-17, SPIKE, Wang; PMID 12629171, 12923177, 16713569]; MBIP [HPRD, IntAct, SPIKE; PMID 16189514, 19060904, 16713569]; NCOA2 [HPRD, SPIKE; PMID 11931740, 16713569]; PPFIA1 [BioGRID, HINT, HPRD; PMID 22072677, 9624153]; PPFIA2 [HPRD, SPIKE; PMID 9624153, 16713569]; PPFIA3 [HPRD, SPIKE; PMID 9624153, 16713569]; PPFIBP1 [HPRD, SPIKE; PMID 9624153, 16713569]; PPFIBP2 [HPRD, SPIKE; PMID 9624153, 16713569]; PPP2CA [Adhesome, HINT; PMID 18782753, 19156129, 26496610, 27880917, 28330616, 35271311]; PPP2R5D [HINT, HPRD, InnateDB, IntAct, SPIKE; PMID 26496610, 16189514, 29892012, 16713569]; PTPRD [HINT, HPRD, Lit-BM-17, SPIKE; PMID 8524829, 9624153, 16713569]; PTPRS [HINT, HPRD, Lit-BM-17, SPIKE; PMID 8524829, 9624153, 16713569]; STK11 [Cui2007, Wang]; TNNT1 [HPRD, SPIKE; PMID 16189514, 16713569]; YWHAG [HINT, HPRD; PMID 33961781, 35271311, 15324660]

Intercellular roles and location: intracellular, intracellular intercellular related
NetPath pathways: Thymic stromal lymphopoietin (TSLP)